Pathway figure: Working model for the TaSPL13‐mediated regulation of the JA signalling module and floret fertility in wheat
Paper: Wheat TaSPL13‐2B Improves Floret Fertility and Enhances Grain Number per Spikelet Through Jasmonic Acid Signalling Pathway. Li Li, et al. Plant Biotechnol J. 2026 Apr;24(4). PMC13140700, F8

Caption: Working model for the TaSPL13‐mediated regulation of the JA signalling module and floret fertility in wheat. In our model, the classical JA signalling component TaJAZ1 interacts with TaMYC2 and represses the TaMYC2‐mediated activation of downstream genes. When the expression of TaSPL13‐2B is increased, TaSPL13‐2B represses TaJAZ1 expression by directly binding to the promoter, allowing the release of TaMYC2, a key transcription factor involved in JA signalling. Subsequently, TaMYC2 activates the expression of TaMADS1 to increase floret fertility and increases the expression of the JA biosynthesis‐related genes TaOPR12 and TaJAR1, likely leading to an increase in the JA content and improving floret fertility. Upon sensing the JA signal, TaJAZ1 proteins are likely ubiquitinated, recruited to interact with the TaCOI3‐4A and SCFCOI3‐4A complex, and degraded by the 26S proteasome on the basis of previously established knowledge of the conserved JA signalling pathway. CR, Co‐repressors
